Subunit: ALKBH5
Organism: Homo sapiens

Complexes listed under this subunit:
1. ALKBH5 x2 [PDB; PDB:4o61, PDB:7v4g, PDB:7wkv, PDB:7wl0, PDB:4nj4, PDB:4oct]